L-cysteinyl-tRNA(Cys) hydrolase
Rhea reaction RHEA:25334

Enzyme classification: EC 3.6.1.n3, L-cysteinyl-tRNA(Cys) hydrolase
Equation: L-cysteinyl-tRNA(Cys) + H2O = tRNA(Cys) + L-cysteine + H(+)
Left side:
- L-cysteinyl-tRNA(Cys): GENERIC:9679; reactive part 3'-(L-cysteinyl)adenylyl group (CHEBI:78517)
- H2O [water]: CHEBI:15377; formula H2O, charge 0; SMILES O
Right side:
- tRNA(Cys): GENERIC:9661; reactive part AMP 3'-end residue (CHEBI:78442)
- L-cysteine [L-cysteine zwitterion]: CHEBI:35235; formula C3H7NO2S, charge 0; SMILES [NH3+][C@@H](CS)C(=O)[O-]
- H(+) [hydron]: CHEBI:15378; formula H, charge 1; SMILES [H+]
Reaction SMILES (left to right): *P(=O)([O-])OC[C@H]1O[C@@H](N2C=NC3=C2N=CN=C3N)[C@H](O)[C@@H]1OC(=O)[C@@H]([NH3+])CS.[H]O[H]>>*P(=O)([O-])OC[C@H]1O[C@@H](N2C=NC3=C(N)N=CN=C32)[C@H](O)[C@@H]1O.[NH3+][C@@H](CS)C(=O)[O-].[H+]
Status: approved, chemically balanced.
Cross-references: MetaCyc RXN-16637

Literature: PMID:15886196
